TM7SF3 (Homo sapiens): relations recorded in Comparative Toxicogenomics Database
This database curates links between chemicals and genes. Its gene-to-gene pairs are inferred by rule, often only because both genes are linked to the same chemical, so the cited papers may not show a direct effect.

TM7SF3 has its expression controlled by NOG [PMID 27188386]; TGFB1 [PMID 30165855].
TM7SF3 has its state changed by ABCB1 [PMID 25728017, 28903495]; ALAD [PMID 16341691, 19515364, 20510440, 28903495, 30025905, 30081045]; ALDH2 [PMID 28212632, 28903495]; BACH1 [PMID 28903495, 36096218]; GCLM [PMID 25728017, 28903495]; GSTT1 [PMID 25728017, 28903495]; HECTD4 [PMID 28212632, 28903495]; MT2A [PMID 22005883, 28903495]; MYL2 [PMID 28212632, 28903495]; SLC11A2 [PMID 25483413, 28903495]; SLC4A7 [PMID 17687451, 28903495]; STIM1 [PMID 24953315, 28903495]; TRPC1 [PMID 24953315, 28903495]; VDR [PMID 19515364, 20692022, 23433214, 28903495].
TM7SF3 is affected by 17beta-estradiol [PMID 30165855]; 2,3,7,8-tetrachlorodibenzodioxine [PMID 19684285]; 2-methylcholine [PMID 21179406]; N(alpha)-methyl-L-tryptophan [PMID 31054353]; aflatoxin B1 [PMID 20106945, 21641981, 27153756, 28458013]; atrazine [PMID 22378314]; azoxystrobin [PMID 33512557]; benzo[a]pyrene [PMID 20106945, 21632981, 30453624]; bisphenol A [PMID 30903817]; cadmium atom [PMID 35301059]; cisplatin [PMID 27392435]; copper(II) sulfate [PMID 19549813]; cycloheximide [PMID 19684285]; cyclosporin A [PMID 20106945]; diethylstilbestrol [PMID 36621641]; dorsomorphin [PMID 27188386]; doxorubicin [PMID 25529476]; ethyl methanesulfonate [PMID 23649840]; formaldehyde [PMID 23649840]; gallic acid [PMID 34408198]; hydralazine [PMID 17183730]; ketoconazole [PMID 36621641]; lead(0) [PMID 28903495]; methyl methanesulfonate [PMID 23649840]; paracetamol [PMID 21420995, 22230336, 29067470, 33387578].
TM7SF3 is affected by phenylmercury acetate [PMID 26272509, 27188386]; picoxystrobin [PMID 33512557]; quercetin [PMID 21632981]; sodium arsenite [PMID 29319823]; sulindac [PMID 11093808]; testosterone [PMID 33359661]; valproic acid [PMID 17183730, 23179753, 27188386, 29501571].